Automatic matches of the figure's words to Homo sapiens gene names (unchecked): SELL, SELP, SELE, CACNA1E

Caption: Juxtacrine signaling by PAF mediates PMN activation. PAF displayed on the plasma membranes of inflamed endothelial cells delivers an activating signal to PMNs that are tethered to the endothelial surface by P-selectin (). This signal, mediated by the PAF receptor, primes PMNs for enhanced granular secretion and oxygen radical generation, among other inflammatory responses (). Under normal regulation, this multistep adhesion and signaling pathway contributes to host defense. The same molecular events, when dysregulated or uncontrolled, can induce ALI and other syndromes of inflammatory tissue injury.
Paper: Two of the usual suspects, platelet-activating factor and its receptor, implicated in acute lung injury. Stephen M. Prescott, et al. J Clin Invest. 1999 Oct 15;104(8):1019-1020. PMC481053, Figure 1
Pathway figure: Juxtacrine signaling by PAF mediates PMN activation
